SMC1B (structural maintenance of chromosomes 1B)
Signalling relations curated in SPIKE. Organism: Homo sapiens.

Member of: SMC1A/B (family); Cohesin (myotic) (complex)